Organism: Pseudomonas aeruginosa PAO1
Location: Periplasmic
General function: polyamine transport
Specific function: polyamine binding

Protein: probable binding protein component of ABC transporter (PA0203)